Reaction: UDPglucuronate beta-D-glucuronosyltransferase (acceptor-unspecific)
KEGG reaction R01383

## Equation
UDP-glucuronate + ROH <=> UDP + beta-D-Glucuronoside

## Compounds
  UDP (C00015, C9H14N2O12P2)
  UDP-glucuronate (C00167, C15H22N2O18P2)
  ROH (C01335, HOR)
  beta-D-Glucuronoside (C03033, C6H9O7R)

## Substrate-product pairs
  UDP / UDP-glucuronate (RC00005)
  ROH / beta-D-Glucuronoside (RC00529)
  UDP-glucuronate / beta-D-Glucuronoside (RC02748)

## Pathways
  Pentose and glucuronate interconversions (map00040)
  Ascorbate and aldarate metabolism (map00053)
  Metabolic pathways (map01100)
  Biosynthesis of cofactors (map01240)

## Modules
  Glucuronate pathway (uronate pathway) (M00014)
  Ascorbate biosynthesis, animals, glucose-1P => ascorbate (M00129)

## Enzymes
  glucuronosyltransferase (EC 2.4.1.17)

## Orthologs
  glucuronosyltransferase (UGT, K00699): human UGT2B11, UGT2A1, UGT2B28, UGT1A10, UGT1A8, UGT1A7, UGT1A6, UGT1A5, UGT1A9, UGT1A4, UGT1A1, UGT1A3, UGT2A2, UGT2B4, UGT2B7, UGT2B10, UGT2B15, UGT2B17, UGT2A3
